EEF1D (Homo sapiens): relations recorded in PhosphoSitePlus

EEF1D has its phosphorylation controlled by CDK1 [PMID 12551973, 17287340, 17446864, 17494752, 17924679, 18187866 and 65 more]; CSNK2A1 [PMID 16097034, 17287340, 18212344, 18452278, 18491316, 18669648 and 60 more].